2-dehydro-3-deoxyglucarate aldolase (EC 4.1.2.20): catalytic mechanism

5-keto-4-deoxy-D-glucarate aldolase GarL is involved in step 2 of the subpathway that synthesizes D-glycerate from galactarate. It catalyses the reversible retro-aldol cleavage of both 5-keto-4-deoxy-D-glucarate and 2-keto-3-deoxy-D-glucarate to pyruvate and tartronic semialdehyde.
Reference protein: 5-keto-4-deoxy-D-glucarate aldolase, garL (P23522) of Escherichia coli (strain K12)
Reaction: 2-dehydro-3-deoxy-D-glucarate(2-) (CHEBI:58098) => pyruvate (CHEBI:15361) + 2-hydroxy-3-oxopropanoate (CHEBI:57978)

Catalytic residues:
- Arg75 (Arg75 in PDB 1dxe chain A, CATH 3.20.20.60): electrostatic stabiliser
- Glu153 (Glu153 in PDB 1dxe chain A, CATH 3.20.20.60): metal ligand
- Asp179 (Asp179 in PDB 1dxe chain A, CATH 3.20.20.60): metal ligand
- His50 (His50 in PDB 1dxe chain A, CATH 3.20.20.60): proton acceptor, proton donor
- Asp89 (Asp89 in PDB 1dxe chain A, CATH 3.20.20.60): electrostatic stabiliser, modifies pKa

Mechanism proposal 1 (rating 3 of 3): The Asp89-His50 intersubunit dyad deprotonates the metal-bound water molecule. The condensed substrate binds to the metal ion in a bidentate fashion with the C3 carbonyl and C4 hydroxyl interacting with Arg75. The metal-bound hydroxide ion, activated by the intersubunit Asp89-His50 dyad, abstracts the C4 hydroxyl proton, coupled with breakage of the C3−C4 carbon−carbon bond. The resulting aldehyde product and pyruvate enolate are stabilised by the metal ion and Arg74. Protonation of pyruvate enolate at C3 by the Asp89-His50-metal-bound water results in the other product pyruvate, returning the enzyme to the ground state and completing the catalytic cycle.
Step 1. His50 abstracts a proton from a metal-bound water.
Step 2. The activated water abstracts a proton from the substrate, forming the aldehyde product and the pyruvoyl intermediate.
Step 3. The enolate intermediate collapses with concomitant deprtonation of the water molecule, which in turn abstracts a proton from His50.
Chemical components: overall reactant used, overall product formed, native state of enzyme regenerated, assisted keto-enol tautomerisation, bimolecular elimination, proton transfer
References: Crystal structures of the metal-dependent 2-dehydro-3-deoxy-galactarate aldolase suggest a novel reaction mechanism (PMID:10921867); Evolution of Enzymatic Activities in the Enolase Superfamily: Characterization of the (D)-Glucarate/Galactarate Catabolic Pathway inEscherichia coli† (PMID:9772162); Purification and biochemical characterization of a pyruvate-specific class II aldolase, HpaI. (PMID:15996099); The role of a conserved histidine residue in a pyruvate-specific Class II aldolase. (PMID:18775708); Structure and mechanism of HpcH: a metal ion dependent class II aldolase from the homoprotocatechuate degradation pathway of Escherichia coli. (PMID:17881002); Crystal structure and functional assignment of YfaU, a metal ion dependent class II aldolase from Escherichia coli K12. (PMID:18754683)
